PTPN1 (protein tyrosine phosphatase, non-receptor type 1)
Signalling relations curated in SPIKE. Organism: Homo sapiens.

- Upstream: Glutathione inhibits (-) PTPN1 by dephosphorylation [Barrett 1999, PMID 10350489]
- Downstream: PTPN1 activates (+) CTNNB1. Extracted automatically from Kegg XML filespath:hsa04520
- Interacts with: TRPV6 [PMID 15894168]; IGF1R [PMID 8999839]; ROS1 [PMID 17416557]; PDGFRB (IP) [PMID 9355745]; CLK2 [PMID 10480872]; PXN [PMID 12799422]; PTPN1 [PMID 11506178]; PTPN1 [PMID 11506178]; CRK [PMID 12799422]; ACTN1 (Y2H) [PMID 17145710]; NTRK3 (IP) [PMID 12237455, 16189514]; RHOB [PMID 14722096]; EPOR [PMID 14527337]; PLD2 (IP) [PMID 15896299]; CSNK2A1 [PMID 9600099]; CLK1 [PMID 10480872]; PIN1 (IP) [PMID 16713569]; PSTPIP1 [PMID 9857189]; LAT [PMID 12857726]; BCAR1 (IP) [PMID 9407132]; BCR (IP) [PMID 9566916]; NTRK1 [PMID 12237455]; CDH2 [PMID 9786960]; PRKCG [PMID 17092689]; ESR1 [PMID 7539106]
- Interacts with: LTK [PMID 12237455]; CAV1 (IP) [PMID 12176037, 16189514]; ITGB3 (IP) [PMID 16115959]; ACTA1 [PMID 16291744]; NFKBIA [PMID 8940099]; PIAS1 (IP) [PMID 17159996]; EGFR [PMID 9050838, 18253097]; TYK2 (IP) [PMID 11694501, 16189514]; FER [PMID 15226396]; CTTN [PMID 18387954]; IRS1 [PMID 11579209]; STAT5B [PMID 12237455]; STAT5A [PMID 12237455]; STAT3 [PMID 11970898]; SRC [PMID 9600099]; SLC4A1 [PMID 8615784]; PTK2 [PMID 16291744]; GSK3B (IP) [PMID 7514173, 16189514]; AKT1 (IP) [PMID 16189514]; JAK2 [PMID 11694501]; SUMO1 [PMID 17159996]; ABL1 [PMID 16537444]; GRB2 (IP) [PMID 10660596, 16189514]; CAPN1 [PMID 8223493]; RRAS2 (IP) [PMID 16189514]
- Interacts with: GHR [PMID 12907755]; INSR [PMID 8999839]; CAPN2 [PMID 8223493]; MET [PMID 16537444]